PLA2G4C: innate immunity interactions
Curated in InnateDB. Organism: Homo sapiens.

- ATF2 physically associates with PLA2G4C promoter (physical association; PLA2G4C DNA). chromatin immunoprecipitation assay, bronchial epithelial cell line, PMID 22082005
- JUN physically associates with PLA2G4C promoter (physical association; PLA2G4C DNA). chromatin immunoprecipitation assay, bronchial epithelial cell line, PMID 22082005
- RELA physically associates with PLA2G4C promoter (physical association; PLA2G4C DNA). chromatin immunoprecipitation assay, bronchial epithelial cell line, PMID 22082005
- USF1 physically associates with PLA2G4C promoter (physical association; PLA2G4C DNA). chromatin immunoprecipitation assay, bronchial epithelial cell line, PMID 22082005
- USF2 physically associates with PLA2G4C promoter (physical association; PLA2G4C DNA). chromatin immunoprecipitation assay, bronchial epithelial cell line, PMID 22082005